Pathway figure: Biosynthetic pathway of theanine (A), and decarboxylation of Ser (B)
Paper: Identification of a Novel Gene Encoding the Specialized Alanine Decarboxylase in Tea (Camellia sinensis) Plants. Peixian Bai, et al. Molecules. 2019 Feb;24(3):540. PMC6384637, F1
Automatic matches of the figure's words to Homo sapiens gene names (unchecked): SDC1

Caption: Biosynthetic pathway of theanine (A), and decarboxylation of Ser (B). AlaDC, alanine decarboxylase; TS, theanine synthetase; SDC, serine decarboxylase.
